Caption: Ceramide metabolic pathways in mammalian cells. Here we constructed a simplified pathway of ceramide metabolism in the cell. Ceramides are the simplest sphingolipids and are at the center of sphingolipid metabolism. There are two major pathways for ceramide synthesis in a cell: de novo biosynthesis and hydrolysis from complex sphingolipids. Also shown in the figure is the ceramide catabolic pathway, along with specific enzymes, expression of which has been studied. SPT, serine palmitoyl transferase; CerS, ceramide synthase; SMase, sphingomyelinase; Gba, glucosidase, β, acid; GCS, glucoceramide synthase; ASAHs, acyl-sphingosine amidohydrolases (ceramidases); SPHKs, sphingosine kinases; S1PP, sphingosine-1-phosphate phosphatase; SGPL, sphingosine-1-phosphate lyase; CERK, ceramide kinase; C1PP, ceramide-1-phosphate phosphatase.
Paper: Inhibition of de novo ceramide biosynthesis by FTY720 protects rat retina from light-induced degeneration. Hui Chen, et al. J Lipid Res. 2013 Jun;54(6):1616-1629. PMC3646463, F2
Pathway figure: Ceramide metabolic pathways in mammalian cells
